Kinetic measurements of one enzymatic reaction
Pyrococcus horikoshii: Methyltransferases (EC 2.1.1), PH1991 (O57712). Source: Archaeal NSUN6 catalyzes m5C72 modification on a wide-range of specific tRNAs (PMID 30541086).
  - forward direction

Reaction: S-Adenosyl-L-methionine + tRNA(Thr)(UGU)-cytosine <-> S-Adenosyl-L-homocysteine + tRNA(Thr)(UGU)-5-methylcytosine (SABIO-RK)